Drug: Dolutegravir sodium and rilpivirine hydrochloride
KEGG drug D11282
Also called: Juluca (TN)

Properties:
- Component: Dolutegravir sodium, Rilpivirine hydrochloride

Efficacy:
- Antiviral

Diseases:
- HIV-1 infection

Targets:
- HIV-1 reverse transcriptase
- HIV-1 integrase

Pathways of the targets:
- Viral genome structure (ko03230)
- Viral replication (ko03240)
- Viral life cycle - HIV-1 (ko03250)

Metabolism:
- Enzyme: CYP3A, UGT1A1

Interactions:
- Transporter inhibition: SLC22A2, SLC47A1

Class:
- Antiviral
- DG03107  Anti-HIV agent
- Metabolizing enzyme substrate
- DG01633  CYP3A/CYP3A4 substrate
- DG02924  UGT substrate
- DG03183  UGT1A1 substrate
- Transporter inhibitor
- DG02863  SLC22A2 inhibitor
- DG02864  SLC47A1 inhibitor

Classification:
- Anatomical Therapeutic Chemical (ATC) classification > J ANTIINFECTIVES FOR SYSTEMIC USE > J05 ANTIVIRALS FOR SYSTEMIC USE > J05A DIRECT ACTING ANTIVIRALS > J05AR Antivirals for treatment of HIV infections, combinations > J05AR21 Dolutegravir and rilpivirine
- USP drug classification > Antivirals > Anti-HIV Combinations > Dolutegravir Sodium/ Rilpivirine
- Therapeutic category of drugs in Japan > 6  Agents against pathologic organisms and parasites > 62  Chemotherapeutics > 625  Antivirals > 6250  Antivirals
- Drug groups > Antiviral > DG03107  Anti-HIV agent
- Drug groups > Metabolizing enzyme substrate > DG01633  CYP3A/CYP3A4 substrate
- Drug groups > Metabolizing enzyme substrate > DG02924  UGT substrate > DG03183  UGT1A1 substrate
- Drug groups > Transporter inhibitor > DG02863  SLC22A2 inhibitor
- Drug groups > Transporter inhibitor > DG02864  SLC47A1 inhibitor
- Drug classes > Antiviral > DG03107  Anti-HIV agent
- Antimicrobials > Antivirals > Genome replication inhibitor > HIV integrase inhibitor
- New drug approvals in Europe [br08329.html] > European public assessment reports (EPAR) authorised medicine
- Drug metabolizing enzymes and transporters [br08309.html] > Drug metabolizing enzymes
- Drug metabolizing enzymes and transporters [br08309.html] > Drug transporters

Comment:
- Dolutegravir is metabolized by UGT1A1 with some contribution from CYP3A; it is also an inhibitor of OCT2 and MATE1.
- Rilpivirine is primarily metabolized by CYP3A.
- Therapeutic category: 6250
- ATC code: J05AR21
- Product: D11282<JP/US>

Cross-references:
- PubChem: 384585260
